Organism: Homo sapiens
Source: DisGeNet, disease

Members (2):
DRD4, SLC6A3

Category: Chronic Motor or Vocal Tic Disorder